TFF3 (trefoil factor 3 (intestinal))
Signalling relations curated in SPIKE. Organism: Homo sapiens.

Upstream: HIF1A/ARNT regulates (effect not stated) TFF3 by transcription regulation [Furuta 2001, PMID 11342587]